A biochemical reaction

## Equation
L-Aspartate + H2O + Oxygen <=> Oxaloacetate + Ammonia + Hydrogen peroxide

## Compounds
  H2O (C00001, H2O)
  Oxygen (C00007, O2)
  Ammonia (C00014, NH3)
  Hydrogen peroxide (C00027, H2O2)
  Oxaloacetate (C00036, C4H4O5)
  L-Aspartate (C00049, C4H7NO4)

## Substrate-product pairs
  Oxaloacetate / L-Aspartate (RC00006)
  Oxygen / Hydrogen peroxide (RC02755)
  Ammonia / L-Aspartate (RC02799)

## Pathways
  Alanine, aspartate and glutamate metabolism (map00250)
  Metabolic pathways (map01100)

This reaction is L-aspartic acid:oxygen oxidoreductase (deaminating).
KEGG reaction R00357

## Enzymes
  L-aspartate oxidase (EC 1.4.3.16)
  L-amino-acid oxidase (EC 1.4.3.2)

## Orthologs
  L-aspartate oxidase (nadB, K00278): Arabidopsis AO; E. coli nadB
  L-amino-acid oxidase (IL4I1, K03334): human IL4I1

## Comment
  see R00359

## Cross-references
  RHEA: 19028
